Automatic matches of the figure's words to Homo sapiens gene names (unchecked): AKT1, SDCBP, PTEN, F2, PSEN1, ABL1, TNFRSF8, RPL39, RPL9, FAS, PCNA, CDK4, RB1
Automatic matches of the figure's words to Mus musculus gene names (unchecked): Akt1, Sdcbp, Pten, F2, Psen1, Abl1, Tnfrsf8, Rpl39, Rpl9, Fas, Pcna, Cdk4, Rb1

Caption: Ribosomal/TRP53 pathway pattern mediated by Salmonella infection. Following the intracellular invasion of Salmonella, the bacterium secretes proteins that inhibit the transcription of RPL39 and RPL9, and then increases the accumulation of TRP53. TRP53 acts on the FAS/CASP6 sub-pathway and promotes apoptosis. TRP53 can also modulate the GADD45A sub-network and causes cell cycle arrest. Besides RPL39 and RPL9, three genes (ABL1, F2, and PTEN) which promote TRP53 activity, and four genes (AKT1, SDCBP, PSEN1, and TNFRSF8) which inhibit TRP53 activity were differentially expressed in neutrophils infected with Salmonella. The regulatoryrelationships shown in this figure were either discovered in this study or curated from gene expression regulation relationships deposited in GEREDB database [].
Paper: Salmonella enterica serovar Typhimurium inhibits the innate immune response and promotes apoptosis in a ribosomal/TRP53-dependent manner in swine neutrophils. Tinghua Huang, et al. Vet Res. 2020;51:105. PMC7450969, F4
Pathway figure: Ribosomal/TRP53 pathway pattern mediated by Salmonella infection
